Target: NCAPD2
Organism: Homo sapiens
Identifier: Q15021
Protein name: Condensin complex subunit 1

Regulation collected from pathway and interaction resources:
- E2F1 (Transcription factor E2F1) activates NCAPD2 [ACSN, SPIKE; PMID 16144839, 18319725]
- E2F2 (Transcription factor E2F2) activates NCAPD2 [ACSN, SPIKE; PMID 16144839, 18319725]
- E2F3 (Transcription factor E2F3) activates NCAPD2 [ACSN, SPIKE; PMID 16144839, 18319725]
- ATM (Serine-protein kinase ATM) acts on NCAPD2 [SPIKE; PMID 17525332]
- NEK2 (Serine/threonine-protein kinase Nek2) inhibits NCAPD2 [SIGNOR; PMID 25704143]
- Signalling regulators without a cited paper, each activates NCAPD2: AURKB, CDK1 [KEGG-MEDICUS, Wang]; CCNB1, NPY4R, PPP2R5D [Wang]
- Signalling regulators without a cited paper, each inhibits NCAPD2: CSNK2A1, CSNK2A2 [KEGG-MEDICUS]
- HIF1A (Hypoxia-inducible factor 1-alpha) regulates transcription of NCAPD2 [HTRIdb; PMID 19828020]
- Binding partners, no direction known: NCAPG [SPIKE, Wang; PMID 17268547]; NCAPH [HINT, IntAct, SPIKE, Wang; PMID 17268547, 26496610, 35271311]; SMC2 [HPRD, SPIKE, Wang; PMID 10958694, 17268547]; SMC4 [HPRD, Wang; PMID 10958694]

Intercellular roles and location: intracellular
NetPath pathways: Thymic stromal lymphopoietin (TSLP)